bombesin (6-14), Tpi(6)-Leu(13)-psi(CH2NH)-Leu(14)-
Rattus norvegicus, Comparative Toxicogenomics Database, MeSH C071363

Interactions in context:
- bombesin (6-14), Tpi(6)-Leu(13)-psi(CH2NH)-Leu(14)- binds to and results in decreased activity of GRPR protein (PMID 17097693)
